MNXR171374: reaction in the MetaNetX namespace

Reaction: (2S)-2-amino-4-{[(1S)-1-carboxy-2-(1H-imidazol-4-yl)ethyl]amino}butanoate (MNXM1100641) + S-methyl-5'-thioadenosine (MNXM1101977) + H(+) (MNXM1) = L-histidine (MNXM1107769) + S-adenosyl-L-methionine (MNXM1363767)
Mass and charge balanced.
EC numbers: 2.5.1

The same reaction in each source database:
- MetaCyc RXN-19827: S-adenosyl-L-methionine + L-histidine => N-[(3S)-3-amino-3-carboxypropyl]-L-histidine + S-methyl-5'-thioadenosine + H+
- Rhea 59780: L-histidine + S-adenosyl-L-methionine = (2S)-2-amino-4-{[(1S)-1-carboxy-2-(1H-imidazol-4-yl)ethyl]amino}butanoate + S-methyl-5'-thioadenosine + H(+)
- ModelSEED rxn43293: S-Adenosyl-L-methionine + L-Histidine = H+ + 5-Methylthioadenosine + (2S)-2-amino-4-{[(1S)-1-carboxy-2-(1H-imidazol-4-yl)ethyl]amino}butanoate
